Organism: Homo sapiens

Regulation collected from pathway and interaction resources:
1. Binding partners, no direction known: SMAD9 [HPRD, SPIKE; PMID 15231748]

Intercellular roles and location: intracellular, transmembrane

Target: MACO1
Identifier: Q8N5G2
Protein name: Macoilin